# coagulation factor XIII B polypeptide
KEGG ortholog K03906
Symbol: F13B

## Pathways
Complement and coagulation cascades (map04610)
Coronavirus disease - COVID-19 (map05171)

## Diseases
Factor XIII deficiency (H00945)

## Genes in model organisms
Homo sapiens (human): F13B
Mus musculus (house mouse): F13b
Rattus norvegicus (rat): F13b

## References
Grundmann U et al. Complete cDNA sequence encoding the B subunit of human factor XIII. Nucleic Acids Res 18:2817-8 (1990) PMID:2339067
Muszbek L et al. Factor XIII: a coagulation factor with multiple plasmatic and cellular functions. Physiol Rev 91:931-72 (2011) doi:10.1152/physrev.00016.2010
